3beta-Hydroxy-4beta-methyl-5alpha-cholest-7-ene-4alpha-carbaldehyde (cpd08348) in ModelSEED biochemistry

formula C29H48O2, charge 0, mass 428.0; SMILES CC(C)CCC[C@@H](C)[C@H]1CC[C@H]2C3=CC[C@H]4[C@](C)(C=O)[C@@H](O)CC[C@]4(C)[C@H]3CC[C@]12C; InChIKey HCOOTBJPHHNRCV-AQTSNUJDSA-N

KEGG C11509; MetaCyc CPD-5845; ChEBI 16286

Formed in:
- NADH + O2 + H+ + 4beta-Hydroxymethyl-4alpha-methyl-5alpha-cholest-7-en-3beta-ol => 2 H2O + NAD + 3beta-Hydroxy-4beta-methyl-5alpha-cholest-7-ene-4alpha-carbaldehyde (rxn03998, EC 1.14.13.72)
- NADPH + O2 + H+ + 4beta-Hydroxymethyl-4alpha-methyl-5alpha-cholest-7-en-3beta-ol => 2 H2O + NADP + 3beta-Hydroxy-4beta-methyl-5alpha-cholest-7-ene-4alpha-carbaldehyde (rxn04002, EC 1.14.13.72)
- O2 + H+ + 4beta-Hydroxymethyl-4alpha-methyl-5alpha-cholest-7-en-3beta-ol + NADH-P-OR-NOP <=> 2 H2O + 3beta-Hydroxy-4beta-methyl-5alpha-cholest-7-ene-4alpha-carbaldehyde + NAD-P-OR-NOP (rxn24146, EC 1.14.13.72)
- O2 + 2 H+ + 4beta-Hydroxymethyl-4alpha-methyl-5alpha-cholest-7-en-3beta-ol + 2 FERROCYTOCHROME-B5 <=> 2 H2O + 3beta-Hydroxy-4beta-methyl-5alpha-cholest-7-ene-4alpha-carbaldehyde + 2 FERRICYTOCHROME-B5 (rxn45775)
- O2 + 2 H+ + 4beta-Hydroxymethyl-4alpha-methyl-5alpha-cholest-7-en-3beta-ol + 2 Fe(II)-[cytochrome b5] <=> 2 H2O + 3beta-Hydroxy-4beta-methyl-5alpha-cholest-7-ene-4alpha-carbaldehyde + 2 Fe(III)-[cytochrome b5] (rxn53849)
Consumed in:
- NAD + O2 + 2 H+ + 3beta-Hydroxy-4beta-methyl-5alpha-cholest-7-ene-4alpha-carbaldehyde => H2O + NADH + 3beta-Hydroxy-4beta-methyl-5alpha-cholest-7-ene-4alpha-carboxylate (rxn03999, EC 1.14.13.72)
- NADPH + O2 + 3beta-Hydroxy-4beta-methyl-5alpha-cholest-7-ene-4alpha-carbaldehyde => H2O + NADP + 3beta-Hydroxy-4beta-methyl-5alpha-cholest-7-ene-4alpha-carboxylate (rxn04003, EC 1.14.13.72)
- NADH + O2 + 3beta-Hydroxy-4beta-methyl-5alpha-cholest-7-ene-4alpha-carbaldehyde => H2O + NAD + 3beta-Hydroxy-4beta-methyl-5alpha-cholest-7-ene-4alpha-carboxylate (rxn11661, EC 1.14.13.72)
- O2 + 3beta-Hydroxy-4beta-methyl-5alpha-cholest-7-ene-4alpha-carbaldehyde + NADH-P-OR-NOP <=> H2O + 3beta-Hydroxy-4beta-methyl-5alpha-cholest-7-ene-4alpha-carboxylate + NAD-P-OR-NOP (rxn24145, EC 1.14.13.72)
- O2 + H+ + 3beta-Hydroxy-4beta-methyl-5alpha-cholest-7-ene-4alpha-carbaldehyde + 2 FERROCYTOCHROME-B5 <=> H2O + 3beta-Hydroxy-4beta-methyl-5alpha-cholest-7-ene-4alpha-carboxylate + 2 FERRICYTOCHROME-B5 (rxn47996)
- O2 + H+ + 3beta-Hydroxy-4beta-methyl-5alpha-cholest-7-ene-4alpha-carbaldehyde + 2 Fe(II)-[cytochrome b5] <=> H2O + 3beta-Hydroxy-4beta-methyl-5alpha-cholest-7-ene-4alpha-carboxylate + 2 Fe(III)-[cytochrome b561] (rxn53850)